Category: rRNA processing
Organism: Homo sapiens
Source: UniProt keyword, keyword

Members (101):
AK6, BOP1, BUD23, C1D, CDKN2A, CHD7, DCAF13, DDX17, DDX21, DDX27, DDX47, DDX51, DDX55, DDX56, DIMT1, DIS3, DKC1, EIF4A3, EMG1, ERI1, EXOSC1, EXOSC10, EXOSC2, EXOSC3, EXOSC4, EXOSC5, EXOSC6, EXOSC7, EXOSC8, EXOSC9, FBL, FBLL1, FCF1, FRG1, FTSJ3, GAR1, HEATR1, IMP3, IMP4, ISG20, KRR1, LAS1L, LSM6, LYAR, MPHOSPH10, MPHOSPH6, MRM1, MRM2, MRM3, MTERF4
MTREX, NAF1, NAT10, NHP2, NOL11, NOL8, NOL9, NOP10, NOP14, NOP2, NSA2, NSUN4, NSUN5, PA2G4, PDCD11, PES1, POP5, POP7, RBFA, RPF1, RPP25, RPP30, RPP38, RPP40, RPUSD4, RRP1, RRP36, RRP8, RRP9, SPOUT1, SUV39H1, TENT4B, TFB1M, TFB2M, TRMT112, TRMT2B, TSR2, TSR3, UTP11, UTP15, UTP18, UTP20, UTP23, UTP4, UTP6, WBP11, WDR12, WDR36, WDR43, WDR55
WDR75